Congenital Lactic Acidosis
Source: PathBank, through Pathway Commons. Organism: Homo sapiens.
Genes (21): ACO2, CS, DHTKD1, DLAT, DLD, DLST, FH, IDH3A, IDH3B, IDH3G, MDH1, MPC1, PC, PDHA1, PDHB, SDHA, SDHB, SDHC, SDHD, SUCLG1, SUCLG2
Small molecules (23): (S)-malic acid; 2-oxoglutaric acid; ADP; ATP; Coenzyme A; FAD; FADH2; NAD(+); NADH; QH2; acetyl-CoA; cis-aconitic acid; citric acid; coenzyme Q10; fumaric acid; hydrogencarbonate; hydron; isocitric acid; oxaloacetic acid; phosphate(3-); pyruvic acid; succinic acid; succinyl-CoA
These relations were computed from reaction records, so a cited paper may support only one of the underlying steps.

Network:
- ACO2 catalyses a step that precedes the step catalysed by IDH3A, IDH3B, IDH3G [PMID 1052766, 1946331, 4336621, 10419470, 10601238, 14555658 and 8 more].
- CS catalyses a step that precedes the step catalysed by ACO2 [PMID 106132, 1052766, 1946331, 6824331, 9630632, 9792662 and 10 more]; DHTKD1 [PMID 2188967, 6824331, 9727038, 9792662, 9809442, 11752427 and 4 more]; DLAT [PMID 3174635, 6824331, 9045657, 9792662, 9809442, 16049940 and 3 more]; DLD [PMID 106132, 1429740, 1542694, 2188967, 2914958, 3174635 and 24 more]; DLST [PMID 106132, 1542694, 2188967, 6824331, 8076640, 9727038 and 12 more]; PDHA1, PDHB [PMID 3174635, 6824331, 9045657, 9792662, 9809442, 9933076 and 7 more]; SUCLG1, SUCLG2 [PMID 9765291, 9933076, 13783048, 16006620].
- DHTKD1 catalyses a step that precedes the step catalysed by SUCLG1, SUCLG2.
- DLAT catalyses a step that precedes the step catalysed by CS [PMID 3174635, 6824331, 9045657, 9792662, 9809442, 16049940 and 3 more].
- DLD catalyses a step that precedes the step catalysed by CS [PMID 3174635, 6824331, 9045657, 9792662, 9809442, 9933076 and 7 more]; SUCLG1 [PMID 1542694, 8076640, 9765290, 9765291, 10727444, 11477096 and 8 more]; SUCLG2 [PMID 1542694, 8076640, 9765290, 9765291, 10727444, 11477096 and 7 more].
- DLST catalyses a step that precedes the step catalysed by SUCLG1 [PMID 1542694, 8076640, 9765290, 9765291, 10727444, 11477096 and 8 more]; SUCLG2 [PMID 1542694, 8076640, 9765290, 9765291, 10727444, 11477096 and 7 more].
- FH catalyses a step that precedes the step catalysed by MDH1 [PMID 409634, 6625603, 9933076, 15565635]; SDHA, SDHB, SDHC, SDHD [PMID 6945861, 16774737, 17111171, 17111172].
- Each of IDH3A, IDH3B, IDH3G catalyses a step that precedes the step catalysed by DHTKD1; DLD, DLST [PMID 1542694, 4336621, 10601238, 11477096, 14555658, 16737955 and 8 more].
- MDH1 catalyses a step that precedes the step catalysed by CS; FH [PMID 9933076, 15565635].
- MPC1 catalyses a step that precedes the step catalysed by DLAT, DLD, PDHA1, PDHB [PMID 4822737, 11945601, 12651851, 21908116, 22628558, 25748677 and 5 more]; PC [PMID 4822737, 4826475, 9585002, 9597748, 10229653, 11945601 and 14 more].
- PC catalyses a step that precedes the step catalysed by CS [PMID 106132, 4826475, 6548474, 6824331, 9585002, 9597748 and 13 more]; MDH1.
- Each of PDHA1, PDHB catalyses a step that precedes the step catalysed by CS [PMID 3174635, 6824331, 9045657, 9792662, 9809442, 9933076 and 7 more].
- Each of SDHA, SDHB, SDHC, SDHD catalyses a step that precedes the step catalysed by FH [PMID 6945861, 8200987, 8682198, 14249115, 14946179, 15652751 and 15 more]; SUCLG1, SUCLG2 [PMID 6945861, 9765291].
- SUCLG1 catalyses a step that precedes the step catalysed by DHTKD1 [PMID 2188967, 9727038, 9765290, 9765291, 10727444, 11752427 and 6 more]; DLAT [PMID 3174635, 9045657, 9765290, 9765291, 10727444, 13181903 and 5 more]; DLD [PMID 1429740, 1542694, 2188967, 2914958, 3174635, 7918575 and 23 more]; DLST [PMID 1542694, 2188967, 8076640, 9727038, 9765290, 9765291 and 13 more]; PDHA1, PDHB [PMID 3174635, 9045657, 9765290, 9765291, 10727444, 12372595 and 8 more]; SDHA, SDHB, SDHC, SDHD [PMID 6945861, 8682198, 9765290, 9765291, 10727444, 13181903 and 17 more].
- SUCLG2 catalyses a step that precedes the step catalysed by DHTKD1 [PMID 2188967, 9727038, 9765290, 9765291, 10727444, 11752427 and 5 more]; DLAT [PMID 3174635, 9045657, 9765290, 9765291, 10727444, 13181903 and 4 more]; DLD [PMID 1429740, 1542694, 2188967, 2914958, 3174635, 7918575 and 22 more]; DLST [PMID 1542694, 2188967, 8076640, 9727038, 9765290, 9765291 and 12 more]; PDHA1, PDHB [PMID 3174635, 9045657, 9765290, 9765291, 10727444, 12372595 and 7 more]; SDHA, SDHB, SDHC, SDHD [PMID 6945861, 8682198, 9765290, 9765291, 10727444, 13181903 and 16 more].
- Each of QH2, FADH2 is consumed under control of SDHA, SDHB, SDHC, SDHD.
- Coenzyme A is consumed under control of DHTKD1, DLAT, DLD, DLST, PDHA1, PDHB, SUCLG1, SUCLG2.
- acetyl-CoA is consumed under control of CS.
- Each of hydron, NAD(+), NADH is consumed under control of MDH1.
- succinyl-CoA is consumed under control of SUCLG1, SUCLG2.
- ATP is consumed under control of PC.
- succinic acid is consumed under control of SDHA, SDHB, SDHC, SDHD, SUCLG1, SUCLG2.
- FAD is consumed under control of SDHA, SDHB, SDHC, SDHD [PMID 6945861].
- hydrogencarbonate is consumed under control of PC [PMID 4826475, 6548474, 9585002, 9597748, 10229653, 12437512 and 4 more].
- fumaric acid is consumed under control of FH, SDHA, SDHB, SDHC, SDHD.
- oxaloacetic acid is consumed under control of CS, MDH1.
- Each of citric acid, cis-aconitic acid is consumed under control of ACO2.
- (S)-malic acid is consumed under control of FH, MDH1.
- isocitric acid is consumed under control of ACO2, IDH3A, IDH3B, IDH3G.
- 2-oxoglutaric acid is consumed under control of DHTKD1, DLD, DLST.
- pyruvic acid is consumed under control of DLAT, DLD, PC, PDHA1, PDHB.
- coenzyme Q10 is consumed under control of SDHA, SDHB, SDHC, SDHD [PMID 8682198, 14249115, 14946179, 15652751, 15987702, 16143825 and 7 more].
- Each of QH2, FADH2 is used to produce FAD, coenzyme Q10, succinic acid.
- Coenzyme A is used to produce acetyl-CoA, succinyl-CoA.
- acetyl-CoA is used to produce Coenzyme A, citric acid.
- Each of hydron, NADH is used to produce (S)-malic acid, NAD(+).
- succinyl-CoA is used to produce Coenzyme A, succinic acid.
- Each of ATP, hydrogencarbonate is used to produce ADP, oxaloacetic acid, phosphate(3-).
- succinic acid is used to produce FADH2, QH2, fumaric acid, succinyl-CoA.
- NAD(+) is used to produce NADH, hydron, oxaloacetic acid.
- Each of FAD, coenzyme Q10 is used to produce FADH2, QH2, fumaric acid.
- fumaric acid is used to produce (S)-malic acid, FAD, coenzyme Q10, succinic acid.
- oxaloacetic acid is used to produce (S)-malic acid, Coenzyme A, NAD(+), citric acid.
- citric acid is used to produce cis-aconitic acid.
- (S)-malic acid is used to produce NADH, fumaric acid, hydron, oxaloacetic acid.
- isocitric acid is used to produce 2-oxoglutaric acid, cis-aconitic acid.
- 2-oxoglutaric acid is used to produce succinyl-CoA.
- cis-aconitic acid is used to produce citric acid, isocitric acid.
- pyruvic acid is used to produce ADP, acetyl-CoA, oxaloacetic acid, phosphate(3-).
- ACO2 controls production of cis-aconitic acid, citric acid, isocitric acid.
- CS controls production of Coenzyme A, citric acid.
- Each of DHTKD1, DLST controls production of succinyl-CoA.
- Each of DLAT, PDHA1, PDHB controls production of acetyl-CoA.
- DLD controls production of acetyl-CoA, succinyl-CoA.
- FH controls production of (S)-malic acid, fumaric acid.
- Each of IDH3A, IDH3B, IDH3G controls production of 2-oxoglutaric acid.
- MDH1 controls production of (S)-malic acid, NAD(+), NADH, hydron, oxaloacetic acid.
- PC controls production of ADP, oxaloacetic acid, phosphate(3-).
- Each of SDHA, SDHB, SDHC, SDHD controls production of FADH2, QH2, coenzyme Q10, fumaric acid, succinic acid; FAD [PMID 6945861].
- Each of SUCLG1, SUCLG2 controls production of Coenzyme A, succinic acid, succinyl-CoA.
- QH2 reacts with FADH2, fumaric acid.
- Coenzyme A reacts with 2-oxoglutaric acid, pyruvic acid, succinic acid.
- Each of acetyl-CoA, NADH reacts with oxaloacetic acid.
- hydron reacts with NADH, oxaloacetic acid.
- succinyl-CoA reacts with phosphate(3-).
- ATP reacts with hydrogencarbonate, pyruvic acid.
- succinic acid reacts with FAD, coenzyme Q10.
- NAD(+) reacts with (S)-malic acid.
- FAD reacts with coenzyme Q10.
- hydrogencarbonate reacts with pyruvic acid.
- FADH2 reacts with fumaric acid.
- MPC1 controls transport of the chemical pyruvic acid.
- Found in complexes with one another: DLAT, DLD, PDHA1, PDHB [PMID 11752427, 11795479, 14681455, 16436377, 19081061, 19240034 and 2 more].
- Found in complexes with one another: DHTKD1, DLD, DLST [PMID 29211711].
- Found in complexes with one another: SDHA, SDHB, SDHC, SDHD [PMID 11803021, 14681455, 30030361].
- Found in complexes with one another: IDH3A, IDH3B, IDH3G [PMID 14555658, 14681455, 28098230, 28139779].
- Found in complexes with one another: SUCLG1, SUCLG2 [PMID 14681455, 15234968, 32627745].